MNXR147021: primary alcohol:oxygen oxidoreductase

Reaction: an aldehyde + H2O2 = 1-Alcohol + O2
Not balanced or not checked.
Compounds:
- an aldehyde (MNXM277; chebi:17478), CHO*, charge 0, SMILES [*]C=O
- H2O2 (MNXM732620; chebi:16240), H2O2, charge 0, SMILES [H]OO[H]
- 1-Alcohol (MNXM730357; seedM:cpd00195), CH3O*, charge 0, SMILES [*]C([H])([H])O[H]
- O2 (MNXM735438; chebi:15379), O2, charge 0, SMILES O=O
EC numbers: 1.1.3.13 (alcohol oxidase)

The same reaction in each source database:
- ModelSEED rxn05883 (primary alcohol:oxygen oxidoreductase; Primary alcohol:oxygen oxidereductase; R00637): O2 + 1-Alcohol = H2O2 + RCHO
